A glycan

Properties
* Mass: 771.7
* Composition: (D/LFuc)1 (Gal)2 (GlcNAc)1 (S)1

This glycan is (D/LFuc)1 (Gal)2 (GlcNAc)1 (S)1.
KEGG glycan G07028

Cross-references
* CCSD
* GlyTouCan: G10719IP
* JCGGDB: JCGG-STR001133
